IRX5 (iroquois homeobox 5)
Signalling relations curated in SPIKE. Organism: Homo sapiens.

Upstream: mir-1 inhibits (-) IRX5 [Zhao 2007, PMID 17397913]